Igsf9b (MGI:MGI:2685354)
GO-CAM causal activity model. Organism: Mus musculus.

Annotated activities:
- Igsf9b has kinase binding [direct assay: PMID 23751499]
- Igsf9b acts causally upstream of or within homophilic cell-cell adhesion [direct assay: PMID 23751499]
- Igsf9b acts causally upstream of or within positive regulation of inhibitory postsynaptic potential [mutant phenotype: PMID 23751499]
Other statements:
- Igsf9b (located in dendrite (part of GABAergic interneuron; part of hippocampus)) [direct assay: PMID 23751499]
- Igsf9b (located in inhibitory synapse) [direct assay: PMID 23751499]
- Igsf9b (located in neuronal cell body (part of GABAergic interneuron; part of hippocampus)) [direct assay: PMID 23751499]